source.ginsim (GINsim logical model, repository sybila/biodivine-boolean-models)

Publication: PMID 16713564

This refined model of the budding Yeast exit module is principally based on the article by Queralt et al (2006).
According to their model, when securin is degraded by Cdc20 at anaphase onset, free separase cleaves the cohesin that maintains sister chromatids together and downregulates PP2ACdc55, a phosphatase that opposes Net1 phosphorylation by Clb2. 
Down- regulation of PP2ACdc55 also participates in MEN activation by facilitating phosphorylation of Bfa1 by the Polo-like Cdc5 kinase. 
This mechanism accounts for the two-steps release of the Cdc14 phosphatase from its competitive inhibitor Net1. 
The present logical model qualitatively recapitulates the behaviours of the wild-type situation and of nine reported mutants. 
In each case, we have checked whether a stable state with active Cdh1 can be reached from the state corresponding to anaphase. 

In simulation we test the model for mitotic exit, starting from a state corresponding to metaphase, with high Clb2, low Cdh1 and sister chromatids attached. In the wild-type situation, this leads to a single stable state corresponding to G0/G1 phase, with low Clb2 and high Cdh1. Stable state analysis confirms that this is the only stable state in the wild-type case.


Species
- Cdc14: levels 0-1. Phosphatase required for exit of mitosis. Cdc14 reverses the CDK-mediated phosphorylation of Net1, Cdc15 and Cdh1.
- Cdc5Polo: levels 0-1. Kinase, phosphorylates Bfa1. Essential in budding yeast for Cdc14 activation. ((Jaspersen et al., 1998; Lee et al., 2001; Stegmeier and Amon, 2004), cited in Queralt et al.)
- PP2ACdc55: levels 0-2. Type 2A phosphatase. Queralt et al. (2006) refer to PP2ACdc55 as a complex consisting of Tpd3 (scaffold protein), either Pph21 or Pph22 (catalytic subunit), and Cdc55 (regulatory subunit, provide substrate specificity). In metaphase, PP2ACdc55 prevents premature Net1 phosphorylation and Cdc14 activation. At anaphase onset, PP2ACdc55 activity is downregulated in a separase-dependent manner. (Queralt et al., 2006)
- SecurinPds1: levels 0-1. Stoichiometric inhibitor of Esp1 that prevents sister chromatid separation. Degradation of Pds1 is necessary for release of Cdc14 from the nucleolus.
- Bub2-Bfa1: levels 0-1. Spindle assembly checkpoint proteins.  "Budding Uninhibited by Benomyl"  Checkpoint protein governed by spindle orientation. Cdc5 phosphorylates Bfa1, causing the dissociation of the complex.
- Clb2: levels 0-2. B-type cyclin essential for mitosis, present in S/G2/M phase (represents both Clb1 and Clb2 in the model). Activates CDK-dependent inhibitory phosphorylation of Net1, Cdc15 and Cdh1. Two levels to account for partial inhibition by Cdc20 (full inhibition only by Cdh1).
- SeparaseEsp1: levels 0-2. Separase protein required for sister chromatid separation.
- Tem1: levels 0-1. GTP-binding protein and a component of the MEN pathway.
- Net1: levels 0-2. Nucleolar protein and a stoichiometric inhibitor of Cdc14. inhibited by phosphorylation by Cdk and Cdc5/Polo.
- Cdh1: levels 0-1. Activator of APC-dependent proteolysis; involved in Clb2 and Cdc5 proteolysis. Phosphorylation by the CDKs (Clb2) inhibits the binding to the APC. The APC core is considered constant throughout the cell cycle, and thus not represented.
- Cdc15: levels 0-1. Kinase essential for late nuclear division and a component of the MEN pathway.
- Cdc20: levels 0-1. Activator of the APC, involved in Clb2 and Pds1 proteolysis, and required for exit from mitosis. The APC core is considered constant throughout the cell cycle, and thus not represented.

Logical rules
- Cdc5Polo: level 1 if Clb2 and not Cdh1; otherwise 0
   inputs: Clb2 (activates), Cdh1 (inhibits)
   PMID 16713564
- PP2ACdc55: level 2 if not SeparaseEsp1 or (SeparaseEsp1:1 and SecurinPds1); level 1 if not (not SeparaseEsp1 or (SeparaseEsp1:1 and SecurinPds1)); otherwise 0
   inputs: SecurinPds1 (activates), SeparaseEsp1 (inhibits), SeparaseEsp1 (inhibits)
   PMID 16713564
- SecurinPds1: level 1 if not Cdc20; otherwise 0
   inputs: Cdc20 (inhibits)
   PMID 16713564
- Bub2-Bfa1: level 1 if PP2ACdc55 or not Cdc5Polo; otherwise 0
   inputs: Cdc5Polo (inhibits), PP2ACdc55 (activates)
   PMID 16713564
- Clb2: level 2 if not Cdc20 and not Cdh1; level 1 if not Cdh1 and Cdc20; otherwise 0
   inputs: Cdh1 (inhibits), Cdc20 (inhibits)
   PMID 16713564
- Net1: level 2 if ((((Cdc14 and not Net1) or PP2ACdc55) and not Clb2) or PP2ACdc55:2) and not (Cdc15 and Tem1 and not Bub2-Bfa1); level 1 if ((Cdc14 and Net1 and not Clb2 and not PP2ACdc55) or (PP2ACdc55:1 and ((not Cdc14 and Clb2:1) or (Cdc14 and Clb2:1)))) and not (Cdc15 and Tem1 and not Bub2-Bfa1); otherwise 0
   inputs: Cdc14 (activates), PP2ACdc55 (activates), PP2ACdc55 (activates), Bub2-Bfa1 (activates), Clb2 (inhibits), Clb2 (inhibits), Tem1 (inhibits), Net1 (inhibits), Cdc15 (inhibits)
   PMID 16713564
- Cdh1: level 1 if (not Clb2:2 and Cdc14 and not Net1) or (Cdh1 and not Clb2); otherwise 0
   inputs: Cdc14 (activates), Clb2 (inhibits), Clb2 (inhibits), Net1 (inhibits), Cdh1 (activates)
   PMID 16713564
- Cdc15: level 1 if not Clb2 or (Cdc14 and not Net1); otherwise 0
   inputs: Cdc14 (activates), Clb2 (inhibits), Net1 (inhibits)
   PMID 16713564
- Cdc20: level 1 if not Cdh1; otherwise 0
   inputs: Cdh1 (inhibits)
   PMID 16713564